A pathway in Homo sapiens.

Steps of the pathway (the order is not curated; it follows the arrows of the diagram):
1. IL1A binds IL1R1
2. IL1R1 stimulates CPX-3269:IKBKG:IKBKB:CHUK complex (PMID 35626710)
3. CPX-3269:IKBKG:IKBKB:CHUK complex -| NFKBIA (PMID 11003979)
4. NFKBIA -| REL:NFKB1:NFKB2:RELA:RELB:NF-kB complex complex (PMID 11003979)
5. TNF binds TNFRSF1A
6. TNFRSF1A stimulates CPX-3269:IKBKG:IKBKB:CHUK complex (PMID 11003979)
7. TNFRSF1A stimulates JAK1 (PMID 35841281)
8. JAK1 stimulates STAT3 (PMID PMC3423125)
9. STAT3 stimulates CPX-3269:IKBKG:IKBKB:CHUK complex (PMID 28264935)
10. TNFSF12 binds TNFRSF12A
11. TNFRSF12A stimulates CPX-3269:IKBKG:IKBKB:CHUK complex (PMID 24550918)
12. IL1B binds IL1R1
13. IGF1 binds IGF1R
14. IGF1R stimulates PI3K (PMID 23517348)
15. PI3K stimulates PDK1 (dashed line; PMID 23517348)
16. PDK1 stimulates AKT1 (PMID 23517348)
17. AKT1 -| FOXO3 (PMID 15109499)
18. AKT1 stimulates MTOR:RPTOR:MLST8:AKT1S1:CPX-503 complex (PMID 23517348)
19. MTOR:RPTOR:MLST8:AKT1S1:CPX-503 complex stimulates [Protein synthesis] (PMID 23517348)
20. MSTN binds ACVR2A
21. ACVR2A stimulates SMAD3 (PMID 24002653)
22. ACVR2A stimulates SMAD2 (PMID 17374508)
23. SMAD3 binds SMAD4 (dashed line; PMID 24002653)
24. SMAD3 -| AKT1 (PMID 24002653)
25. SMAD2 binds SMAD4 (dashed line; PMID 24002653)
26. IL6 binds IL6R
27. IL6R stimulates JAK1 (PMID PMC3423125)
28. FBXO32 drives transcription or translation of FBXO32 (stimulated by CEBPB, SMAD4, FOXO3, STAT3; PMID 34950660, 18061509, 15109499, PMC3423125)
29. FBXO32 stimulates [Proteasome degradation] (PMID 11717410)
30. TRIM63 drives transcription or translation of TRIM63 (stimulated by FOXO3, REL:NFKB1:NFKB2:RELA:RELB:NF-kB complex complex; PMID 30228872, 15479644)
31. TRIM63 stimulates [Proteasome degradation] (PMID 32933049)
32. MAP1LC3A drives transcription or translation of MAP1LC3A (stimulated by CEBPB, FOXO3; PMID 34950660, 18054315)
33. MAP1LC3A stimulates [Autophagy lysosomal system]
34. MAPK11 modifies EP300 (PMID 34950660)
35. EP300 modifies CEBPB (PMID 34950660)
36. CEBPB stimulates [Autophagy lysosomal system] (PMID 34950660)

Gene products (40): IL6, NFKBIA, IL1A, STAT3, MTOR, MAP1LC3A, IGF1R, IGF1, RPTOR, AKT1, SMAD2, TNFRSF1A, JAK1, FOXO3, REL, NFKB1, NFKB2, IL1R1, RELA, ACVR2A, IL1B, SMAD3, MLST8, PDK1, TNFRSF12A, IKBKG, RELB, AKT1S1, EP300, IKBKB, TNFSF12, SMAD4, MSTN, IL6R, CHUK, TNF, FBXO32, TRIM63, CEBPB, MAPK11

Pathway name: Catabolism of skeletal muscle in cachexia
Homo sapiens pathway, WikiPathways WP5474
Classified as: cancer; muscle cell; disease pathway; cell of skeletal muscle; cancer pathway; signaling pathway

Cancer related cachexia is a metabolic disease that is defined by an increased breakdown of muscle protein. Muscle breakdown in cachexia occurs mostly due to activation of either the ubiquitin proteasome system, or the autophagy lysosomal system. In this pathway an overview is presented of the different mechanisms that have been found to activate these two systems involved in muscle degradation.

Linked pathways: Proteasome degradation; Autophagy lysosomal system; Protein synthesis
Diagram labels: Legend; Stimulation; Inhibition; Binding or modification; Transcription-translation; Indirect stimulation; Indirect binding; Gene product; Complex; Complex identifier; Pathway
Notes on components:
- FBXO32: atrogin-1/MAFbx
References:
- Goodman CA et al. (2013) Smad3 induces atrogin-1, inhibits mTOR and protein synthesis, and promotes muscle atrophy in vivo. Mol Endocrinol. PMID 24002653
- Antonia RJ et al. (2022) STAT3 regulates inflammatory cytokine production downstream of TNFR1 by inducing expression of TNFAIP3/A20. J Cell Mol Med. PMID 35841281
- Cai D et al. (2004) IKKbeta/NF-kappaB activation causes severe muscle wasting in mice. Cell. PMID 15479644
- Gomes MD et al. (2001) Atrogin-1, a muscle-specific F-box protein highly expressed during muscle atrophy. Proc Natl Acad Sci U S A. PMID 11717410
- Li YP et al. (2000) NF-kappaB mediates the protein loss induced by TNF-alpha in differentiated skeletal muscle myotubes. Am J Physiol Regul Integr Comp Physiol. PMID 11003979
- Schiaffino S et al. (2013) Mechanisms regulating skeletal muscle growth and atrophy. FEBS J. PMID 23517348
- Sandri M et al. (2004) Foxo transcription factors inducethe atrophy-related ubiquitin ligase atrogin-1 and cause skeletal muscle atrophy. Cell. PMID 15109499
- Enwere EK et al. (2014) Role of the TWEAK-Fn14-cIAP1-NF-κB Signaling Axis in the Regulation of Myogenesis and Muscle Homeostasis. Front Immunol. PMID 24550918
- Joulia-Ekaza D et al. (2007) The myostatin gene: physiology and pharmacological relevance. Curr Opin Pharmacol. PMID 17374508
- Ross S et al. (2008) How the Smads regulate transcription. Int J Biochem Cell Biol. PMID 18061509
- Ma JF et al. (2017) STAT3 promotes IFNγ/TNFα-induced muscle wasting in an NF-κB-dependent and IL-6-independent manner. EMBO Mol Med. PMID 28264935
- Stefanetti RJ et al. (2018) Recent advances in understanding the role of FOXO3. F1000Res. PMID 30228872
- Zhang G et al. (2021) Weight Loss in Cancer Patients Correlates With p38β MAPK Activation in Skeletal Muscle. Front Cell Dev Biol. PMID 34950660
- Mammucari C et al. (2007) FoxO3 controls autophagy in skeletal muscle in vivo. Cell Metab. PMID 18054315
- (2012) JAK/STAT3 pathway inhibition blocks skeletal muscle wasting downstream of IL-6 and in experimental cancer cachexia Am J Physiol Endocrinol Metab.. PMID PMC3423125
- Peris-Moreno D et al. (2020) MuRF1/TRIM63, Master Regulator of Muscle Mass. Int J Mol Sci. PMID 32933049
- Diep S et al. (2022) Interleukin-1 and Nuclear Factor Kappa B Signaling Promote Breast Cancer Progression and Treatment Resistance. Cells. PMID 35626710